Dysregulated retinoic acid signaling in airway smooth muscle cells in asthma
Dysregulated retinoic acid signaling in airway smooth muscle cells in asthma. Amy E. Defnet, et al. FASEB J. ;35(12):e22016-e22016. PMC9361782, F7

Summary of genes and proteins identified in this study that affect RA signaling in the human lung. Retinoid chaperones include retinol binding proteins (RBP)-1, 2, 4, and 7. Retinoid pathway enzymes include (1) Retinol dehydrogenase (RDH)-5, and 10, and Dehydrogenase/reductase SDR family member (DHRS)-9 which catalyze the reaction from retinol to retinaldehyde, an intermediate in the biosynthesis of RA, (2) DHRS3, DHRS4, and RDH11 are reductases of retinaldehyde to retinol, (3) Aldehyde dehydrogenase (ALDH)-1A1, 1A2, 1A3, and 8A1 that convert retinaldehyde to RA, (4) Fatty acid-binding protein 5 (FABP5) which delivers RA to its alternative pathway receptor PPAR β/δ, and cellular retinoic acid-binding protein 2 (CRABP2) which delivers RA to the classical retinoic acid receptors (RAR)-α, -β, and -γ, and (5) Cytochrome P450 (CYP)-26B1 which catabolizes RA into its various metabolites. Select RAR targets include BTG2, CASP9, GJA1, and VEGFA, CCND1, and TP53 which are all downstream targets of RA signaling

Text mining of the figure suggests these Homo sapiens genes: RBP2, RBP4, RBP7, RBP1, RDH10, RDH5, DHRS9, DHRS3, DHRS4, RDH11, FABP5, ALDH1A1, ALDH1A2, ALDH1A3, ALDH8A1, CRABP2, CYP26B1, RARA, RARB, CCND1, GJA1, TP53, BTG2, VEGFA, CASP9
Text mining of the figure suggests these Mus musculus genes: Rbp2, Rbp4, Rbp7, Rbp1, Rdh10, Rdh5, Dhrs9, Dhrs3, Dhrs4, Rdh11, Fabp5, Aldh1a1, Aldh1a2, Aldh1a3, Aldh8a1, Crabp2, Cyp26b1, Rara, Rarb, Ccnd1, Gja1, Btg2, Vegfa, Casp9
